MNXR197923: GDP-L-fucose:beta-D-galactosyl-N-acetyl-D-glucosaminyl-R 4-fucosyltransferase

Reaction: GDP (MNXM1103285) + a beta-D-galactosyl-(1->3)-[alpha-L-fucosyl-(1->4)]-N-acetyl-beta-D-glucosaminyl derivative (MNXM737366) = GDP-beta-L-fucose (MNXM1364176) + a beta-D-galactosyl-(1->3)-N-acetyl-beta-D-glucosaminyl derivative (MNXM730683)
Not balanced or not checked.
Compounds:
- GDP (MNXM1103285; chebi:58189), C10H12N5O11P2, charge -3, SMILES NC1=NC2=C(N=CN2[C@@H]2O[C@H](COP(=O)([O-])OP(=O)([O-])[O-])[C@@H](O)[C@H]2O)C(=O)N1
- a beta-D-galactosyl-(1->3)-[alpha-L-fucosyl-(1->4)]-N-acetyl-beta-D-glucosaminyl derivative (MNXM737366; chebi:140304), C20H34NO15*, charge 0, SMILES [*]O[C@@H]1O[C@H](CO)[C@@H](O[C@@H]2O[C@@H](C)[C@@H](O)[C@@H](O)[C@@H]2O)[C@H](O[C@@H]2O[C@H](CO)[C@H](O)[C@H](O)[C@H]2O)[C@H]1NC(C)=O
- GDP-beta-L-fucose (MNXM1364176; chebi:57273), C16H23N5O15P2, charge -2, SMILES C[C@@H]1O[C@H](OP(=O)([O-])OP(=O)([O-])OC[C@H]2O[C@@H](N3C=NC4=C3N=C(N)NC4=O)[C@H](O)[C@@H]2O)[C@@H](O)[C@H](O)[C@@H]1O
- a beta-D-galactosyl-(1->3)-N-acetyl-beta-D-glucosaminyl derivative (MNXM730683; chebi:133506), C14H24NO11*, charge 0, SMILES [*]O[C@@H]1O[C@H](CO)[C@@H](O)[C@H](O[C@@H]2O[C@H](CO)[C@H](O)[C@H](O)[C@H]2O)[C@H]1NC(C)=O
EC numbers: 2.4.1.65 (3-galactosyl-N-acetylglucosaminide 4-alpha-L-fucosyltransferase)

The same reaction in each source database:
- KEGG R04553 (GDP-L-fucose:beta-D-galactosyl-N-acetyl-D-glucosaminyl-R 4-fucosyltransferase): GDP-L-fucose + 1,3-beta-D-Galactosyl-N-acetyl-D-glucosaminyl-R <=> GDP + 1,3-beta-D-Galactosyl-(alpha-1,4-L-fucosyl)-N-acetyl-D-glucosaminyl-R
- MetaCyc 2.4.1.65-RXN: GDP-beta-L-fucose + a type 1 histo-blood group antigen precursor disaccharide => a Lewis a epitope + GDP + H+
- Rhea 23628: a beta-D-galactosyl-(1->3)-N-acetyl-beta-D-glucosaminyl derivative + GDP-beta-L-fucose = a beta-D-galactosyl-(1->3)-[alpha-L-fucosyl-(1->4)]-N-acetyl-beta-D-glucosaminyl derivative + GDP + H(+)
- ModelSEED rxn42479: 1,3-beta-D-Galactosyl-N-acetyl-D-glucosaminyl-R + GDP-beta-L-fucose = GDP + 1,3-beta-D-Galactosyl-(alpha-1,4-L-fucosyl)-N-acetyl-D-glucosaminyl- R
